Organism: Homo sapiens

Regulation collected from pathway and interaction resources:
FYN (Tyrosine-protein kinase Fyn) acts on [this gene product] [HINT, HPRD, KEGG, PhosphoPoint, SPIKE; PMID 11943772, 1715582, 19940238, 16713569]
LYN (Tyrosine-protein kinase Lyn) acts on [this gene product] [HINT, HPRD, IntAct, KEGG, PhosphoPoint; PMID 11943772, 1715582, 19940238]
CALM3 (Calmodulin-3) acts on [this gene product] [CellTalkDB, Fantom5, SPIKE, iTALK; PMID 32196115, 12594225]
COL1A1 (Collagen alpha-1(I) chain) activates [this gene product] [CellChatDB, HINT, KEGG, Wang, connectomeDB2020; PMID 35245360, 10961879]
YES1 (Tyrosine-protein kinase Yes) acts on [this gene product] [HINT, HPRD, PhosphoPoint; PMID 1715582, 19940238]
BTNL8 (Butyrophilin-like protein 8) acts on [this gene product] [Cellinker, Wojtowicz2020; PMID 32822567]
CALM1 (Calmodulin-1) acts on [this gene product] [CellTalkDB, Fantom5, iTALK; PMID 15196923]
CALM2 (Calmodulin-2) acts on [this gene product] [CellTalkDB, Fantom5, iTALK; PMID 32196115]
COL1A2 (Collagen alpha-2(I) chain) activates [this gene product] [CellChatDB, Wang, connectomeDB2020; PMID 10961879]
FGFRL1 (Fibroblast growth factor receptor-like 1) acts on [this gene product] [Cellinker, Wojtowicz2020; PMID 32822567]
FSTL5 (Follistatin-related protein 5) acts on [this gene product] [Cellinker, Wojtowicz2020; PMID 32822567]
IL23A (Interleukin-23 subunit alpha) acts on [this gene product] [Cellinker, Wojtowicz2020; PMID 32822567]
IL6R (Interleukin-6 receptor subunit alpha) acts on [this gene product] [Cellinker, Wojtowicz2020; PMID 32822567]
KIR2DS4 (Killer cell immunoglobulin-like receptor 2DS4) acts on [this gene product] [Cellinker, Wojtowicz2020; PMID 32822567]
PILRA (Paired immunoglobulin-like type 2 receptor alpha) acts on [this gene product] [Cellinker, Wojtowicz2020; PMID 32822567]
SEMA3G (Semaphorin-3G) acts on [this gene product] [Cellinker, Wojtowicz2020; PMID 32822567]
Signalling regulators without a cited paper, each activates [this gene product]: COL11A1, COL11A2, COL3A1, COL5A1, COL5A2, COL5A3 [Wang]; COL2A1, COL4A1, COL4A2, COL4A4, COL4A6, COL6A1, COL6A2, COL6A3, COL6A6 [CellChatDB, Wang]
Signalling regulators without a cited paper, each acts on [this gene product]: COL4A3, COL4A5, COL6A5, COL9A1, COL9A2, COL9A3 [CellChatDB]
GATA1 (Erythroid transcription factor) induces transcription of [this gene product] [ExTRI, HOCOMOCO, NTNU.Curated, SIGNOR, TRRUST, DoRothEA confidence A; PMID 12359731, 12377757]
ETS1 (Protein C-ets-1) induces transcription of [this gene product] [PAZAR, RegNetwork, SIGNOR, TRED, TRRUST, DoRothEA confidence A; PMID 12377757]
FLI1 (Friend leukemia integration 1 transcription factor) induces transcription of [this gene product] [ExTRI, GEREDB, RegNetwork, SIGNOR, TRED, TRRUST, DoRothEA confidence A; PMID 12359731]
SP1 (Transcription factor Sp1) induces transcription of [this gene product] [ExTRI, SIGNOR; PMID 12359731]
Binding partners, no direction known: FCER1G [HPRD, KEGG; PMID 10825177, 9280292]

Intercellular roles and location: adhesion, cell adhesion, cell surface, extracellular, intracellular, plasma membrane, plasma membrane transmembrane, receptor, transmembrane

Target: GP6
Identifier: Q9HCN6
Protein name: Platelet glycoprotein VI